Regulon: DVU2953 regulon
Species: Desulfomicrobium baculatum DSM 4028
Database: RegPrecise 3
Biological process: Metabolite transport
Regulator family: GntR/MocR
Regulator locus tag: Dbac_0439
Regulog: DVU2953 - Desulfovibrionales
Regulator type: Transcription factor
Size: 1 genes in 1 operons
Method: comparative genomics reconstruction; positions are relative to the first gene's start codon

Regulated operons:
Operon PF00892
  Site: TAATTGGACT-(15)-AAATTGGCCC at -96 (score 7.9)
  PF00892 (Dbac_0438): Permease of the drug/metabolite transporter (DMT) superfamily
